usp4 (ZFIN:ZDB-GENE-041008-187)
GO-CAM causal activity model. Organism: Danio rerio.

Annotated activities:
- usp4 acts causally upstream of or within negative regulation of toll-like receptor signaling pathway [PMID 22262844]